Fosl2 mouse PMID:22326952
GO-CAM causal activity model. Organism: Mus musculus.

Activities:
1. activity of Fosl2 [direct assay, mutant phenotype: PMID 22326952]
   is causally upstream of or within gene expression [direct assay, mutant phenotype: PMID 22326952]
2. transcription cis-regulatory region binding, enabled by Fosl2 [direct assay: PMID 22326952]

Gene products: Fosl2